The Pore-forming S-layer protein (S-layer) Family (TC 9.B.324)

Transporter Classification Database family. Class 9: Incompletely Characterized Transport Systems; subclass 9.B: Putative transport proteins. 5 transport systems.

9.B.324.1.1  S-layer protein of 469 aas and 1 N-terminal TMS, SlpA. SlpA can be reassembled on unilamellar liposomes (Kontro et al. 2014).
Example: SlpA of Lactobacillus brevis
Protein: G1UE81 - Surface layer protein A - Lactobacillus brevis - 1 TMS

9.B.324.2.1  Surface (S)-layer protein of 393 aas and 9 TMSs, Slp
Example: Slp of Bacillus thuringiensis
Protein: P35826 - S-layer protein - Bacillus thuringiensis subsp. israelensis - 9 TMS - Secreted

9.B.324.3.1  Surface (S)-layer protein of 1099 aas and one N-terminal TMS, SbsC.
Example: L-layer protein of Geobacillus stearothermophilus (Bacillus stearothermophilus)
Protein: O68840 - Surface layer protein - Geobacillus stearothermophilus
Structures: 2RA1, 4UIC, 4UID, 4UIE, 4UJ6, 4UJ7, 4UJ8, 5FTX, 5FTY

9.B.324.4.1  Surface (S)-layer glycoprotein of 827 aas and 2 TMSs, one N-terminal and one C-terminal, Csg or Cwd. It forms a paracrystalline mono-layered assembly of proteins which coat the surface of the archaeal cell (Trachtenberg et al. 2000). It can be modified by lipid attachment (Konrad and Eichler 2002). Cell surface glycosylation is required for efficient mating (Shalev et al. 2017).
Example: Csg of Haloferax volcanii (Halobacterium volcanii)
Protein: csg (P25062) - Cell surface glycoprotein - Haloferax volcanii (strain ATCC 29605 / DSM 3757 / JCM 8879 / NBRC 14742 / NCIMB 2012 / VKM B-1768 / DS2) (Halobacterium volcanii) - 2 TMS - Secreted

9.B.324.4.2  PGF-CTERM domain-containing cell-surface glycoprotein of 852 aas with 2 TMSs, N- and C-terminal (Haft et al. 2012).
Example: Glycoprotein of Halobacterium salinarum
Protein: csg (B0R8E4) - Cell surface glycoprotein - Halobacterium salinarum (strain ATCC 29341 / DSM 671 / R1) - 2 TMS - Secreted